Pathway: GMP biosynthesis
Organism: Mesoplasma florum (strain ATCC 33453 / NBRC 100688 / NCTC 11704 / L1) (Acholeplasma florum)

Class: Purine metabolism

Sub-pathway: GMP from XMP (L-Gln route)
Step 1 of 1: GMP synthase [glutamine-hydrolyzing], gene guaA (Mfl342), UniProt Q6F1C4, EC 6.3.5.2
  XMP + L-glutamine + ATP + H2O = GMP + L-glutamate + AMP + diphosphate + 2 H(+) [RHEA:11680]
  Function: Catalyzes the synthesis of GMP from XMP.
  Evidence for the pathway: by sequence model
